ESPNL (Homo sapiens): relations recorded in Comparative Toxicogenomics Database

ESPNL is affected by 2-palmitoylglycerol [PMID 37199045]; Aflatoxin B2 alpha [PMID 30157460]; Resveratrol [PMID 23557933]; aflatoxin B1 [PMID 21641981, 22100608, 30157460]; aristolochic acid A [PMID 33212167]; bisphenol A [PMID 33391824]; rotenone [PMID 29955902]; temozolomide [PMID 31758290]; valproic acid [PMID 29154799].